Automatic matches of the figure's words to Mus musculus gene names (unchecked): Stat3, Nfe2l2, Hif1a

Caption: Schematic representation of the mechanisms through which disulfiram combined with copper (DSF/Cu) mediates signaling pathways in pancreatic cancer cells. DSF/Cu exhibits differential mechanisms in 5-fluorouracil-susceptible (5FUS) and 5-fluorouracil-resistant (5FUR) pancreatic cancer cells. (A) 5FUS cells: DSF/Cu treatment inhibits protein kinase B phosphorylation (p-Akt), resulting in reduced nuclear factor E2-related factor-2 (NRF-2) expression. Although NRF-2 is downregulated, heme or transcription factors such as activator protein 1 (AP-1), signal transducer and activator of transcription 3 (STAT3), nuclear factor kappa-light-chain-enhancer of activated B cells (NF-κB), and hypoxia-inducible factor 1-alpha (HIF-1α) might still induce heme oxygenase-1 (HO-1) expression through an NRF-2-independent pathway. Together, the downregulation of NRF-2 and potential NRF-2-independent HO-1 induction by DSF/Cu may contribute to the induction of cancer cell death. Black solid arrows represent confirmed pathways, while gray dashed arrows illustrate hypothesized mechanisms that have not yet been experimentally validated. (B) 5FUR cells: DSF/Cu treatment promotes extracellular signal-regulated kinase phosphorylation (p-ERK) while reducing the increased reactive oxygen species (ROS) levels that are characteristic of 5FUR cells. Similar to its effects on 5FUS cells, DSF/Cu downregulates NRF-2 expression, whereas heme or transcription factors may maintain HO-1 expression through an NRF-2-independent pathway. The reduction in NRF-2 expression and potential NRF-2-independent HO-1 induction by DSF/Cu may promote cancer cell death, while the reduction in ROS levels may help suppress cancer progression and drug resistance. Black solid arrows represent confirmed pathways, while gray dashed arrows illustrate hypothesized mechanisms that have not yet been experimentally validated. The diagram illustrates the differential effects of DSF/Cu on signaling pathways between 5FUS and 5FUR pancreatic cancer cells, highlighting its potential therapeutic mechanisms in both cell types
Paper: Disulfiram/Copper Complex Induces Cytotoxicity in Pancreatic Cancer Cells and 5-Fluorouracil-Resistant Cells through Nuclear Factor E2-Related Factor-2 Suppression and Reactive Oxygen Species Modulation. Eun Kyoung Kim, et al. Gut Liver. 2026 May 15;20(3). PMC13180513, F7
Pathway figure: Mechanisms through which disulfiram combined with copper (DSF/Cu) mediates signaling pathways in pancreatic cancer cells
